Glycan: Starch
KEGG glycan G10545
Also called: Dextrin; (Glc)1 (*)2

Properties:
* Composition: (Glc)1 (*)2

Comment:
* Same as: C00369 C00721 C03018 D00084 D06507

Cross-references:
* GlyTouCan: G25153NG
